# TGFB2
Organism: Homo sapiens
Protein name: Transforming growth factor beta-2 proprotein

Ligands in cell-cell communication lists:
- DCN (Decorin): listed by OmniPath ligrecextra; inhibition
- EMILIN1 (EMILIN-1): listed by OmniPath ligrecextra; inhibition; PMID 21900405, 20519943, 17934056, 2190045, 14557817, 16474430
- FMOD (Fibromodulin): listed by OmniPath ligrecextra; inhibition; PMID 8093006
- FST (Follistatin): listed by OmniPath ligrecextra; stimulation
- INHBA (Inhibin beta A chain): listed by OmniPath ligrecextra; inhibition
- INHBB (Inhibin beta B chain): listed by OmniPath ligrecextra; inhibition
- INHBC (Inhibin beta C chain): listed by OmniPath ligrecextra; inhibition
- INHBE (Inhibin beta E chain): listed by OmniPath ligrecextra; inhibition
- LEFTY1 (Left-right determination factor 1): listed by OmniPath ligrecextra; inhibition
- LEFTY2 (Left-right determination factor 2): listed by OmniPath ligrecextra; inhibition
- LTBP1 (Latent-transforming growth factor beta-binding protein 1): listed by OmniPath ligrecextra; inhibition
- TGFBR1 (TGF-beta receptor type-1): listed by HPMR (via LIANA); most lists have ligand and receptor the other way round
- TGFBR2 (TGF-beta receptor type-2): listed by HPMR (via LIANA); most lists have ligand and receptor the other way round
- THBS1 (Thrombospondin-1): listed by OmniPath ligrecextra; stimulation; PMID 8349738, 22943793, 21900405